Hedgehog Pathway Inhibitors: A New Therapeutic Class for the Treatment of Acute Myeloid Leukemia
Hedgehog Pathway Inhibitors: A New Therapeutic Class for the Treatment of Acute Myeloid Leukemia. Catriona Jamieson, et al. Blood Cancer Discov. 2020 Sep;1(2):134-145. PMC8447269, F2

Simplified overview of mechanisms of resistance to SMO inhibitors. 1, impairedinhibitor–SMO interactions due to mutations in the ligand-binding pocket of SMO; 2, depletion of SUFU; 3, upregulation of GLI2 expression; 4, upregulation of Hh pathway target genes; 5, GLI1 activation independent of SMO via noncanonical signaling pathways. Abbreviations: GLI, glioma-associated oncogene homolog; Hh, Hedgehog; SMO, Smoothened; SUFU, suppressor of fused; TF, transcription factor.

Candidate Homo sapiens genes, from OCR of the figure and alias matching: SMO, GLI2, SUFU
